UBE2J1: innate immunity interactions
Curated in InnateDB. Organism: Homo sapiens.

- UBE2J1 interacts with ELAVL1 (physical association; UBE2J1 rna). anti bait coimmunoprecipitation, epithelial cell, cervical cancer cell line, PMID 19322201